Reaction: 2 nitric oxide + 2 H(+) + 2 a reduced c-type cytochrome = 2 an oxidized c-type cytochrome + nitrous oxide + H2O
Mass and charge balanced.
Compounds:
- nitric oxide (MNXM1107902; chebi:16480), NO, charge 0, SMILES [N]=O
- H(+) (MNXM1; mnx:PROTON), H, charge 1, SMILES [H+]
- a reduced c-type cytochrome (MNXM731959; metacycM:Cytochromes-C-Reduced), C34H32FeN4O4S2*2, charge -2, SMILES [*]SC(C)C1=C(C)C2=CC3=C(C(C)S[*])C(C)=C4C=C5C(C)=C(CCC(=O)[O-])C6=[N+]5[Fe-2]5(N7C(=CC1=[N+]25)C(C)=C(CCC(=O)[O-])C7=C6)N43
- an oxidized c-type cytochrome (MNXM230; metacycM:Cytochromes-C-Oxidized), C34H32FeN4O4S2*2, charge -1, SMILES [*]SC(C)C1=C(C)C2=CC3=C(C(C)S[*])C(C)=C4C=C5C(C)=C(CCC(=O)[O-])C6=[N+]5[Fe-]5(N7C(=CC1=[N+]25)C(C)=C(CCC(=O)[O-])C7=C6)N43
- nitrous oxide (MNXM738430; chebi:17045), N2O, charge 0, SMILES N#[N+][O-]
- H2O (WATER; mnx:WATER), H2O, charge 0, SMILES [H]O[H]

The same reaction in each source database:
- MetaCyc: 2 a reduced c-type cytochrome + 2 nitric oxide + 2 H+ => nitrous oxide + 2 an oxidized c-type cytochrome + H2O

Names: nitric-oxide reductase (cytochrome c)
EC numbers: 1.7.2.5 (nitric-oxide reductase (cytochrome c))
Source identifiers: MetaCyc NITRIC-OXIDE-REDUCTASE-RXN
MetaNetX MNXR140125
